Equation: a (Z)-omega-(methylsulfanyl)alkyl-thiohydroximate + UDP-alpha-D-glucose = an aliphatic (Z)-desulfo-glucosinolate + UDP
Left side:
- a (Z)-omega-(methylsulfanyl)alkyl-thiohydroximate: POLYMER:17746; formula C4H8NOS2(CH2)n, charge (-1)(0)n; polymer of CHEBI:187900
- UDP-alpha-D-glucose [UDP-α-D-glucose(2−)]: CHEBI:58885; formula C15H22N2O17P2, charge -2; SMILES O=c1ccn([C@@H]2O[C@H](COP(=O)([O-])OP(=O)([O-])O[C@H]3O[C@H](CO)[C@@H](O)[C@H](O)[C@H]3O)[C@@H](O)[C@H]2O)c(=O)[nH]1
Right side:
- an aliphatic (Z)-desulfo-glucosinolate: POLYMER:18240; formula C10H19NO6S2(CH2)n, charge (0)(0)n; polymer of CHEBI:192830
- UDP [UDP(3−)]: CHEBI:58223; formula C9H11N2O12P2, charge -3; SMILES O=c1ccn([C@@H]2O[C@H](COP(=O)([O-])OP(=O)([O-])[O-])[C@@H](O)[C@H]2O)c(=O)[nH]1
Status: approved, chemically balanced.

Enzymes curated in Swiss-Prot (1 proteins, 1 organisms):
- Arabidopsis thaliana (Mouse-ear cress): UGT74B1 (O48676; experimental; PMID:15584955)

Literature: PMID:8373190, PMID:2524977, PMID:11198818, PMID:12060294, PMID:15584955

Enzyme classification: EC 2.4.1.195, N-hydroxythioamide S-beta-glucosyltransferase
Cross-references: MetaCyc RXN-18178
Rhea entry RHEA:52148.
